Slc16a10
Organism: Mus musculus
Protein name: Monocarboxylate transporter 10

Ligands in cell-cell communication lists:
1. Glycine: listed by MEBOCOST; metabolite transporter
2. L-Dopa: listed by MEBOCOST; metabolite transporter
3. L-Phenylalanine: listed by MEBOCOST; metabolite transporter
4. L-Tryptophan: listed by MEBOCOST; metabolite transporter
5. L-Tyrosine: listed by MEBOCOST; metabolite transporter